Equation: Na(+)(in) + ATP + H2O = Na(+)(out) + ADP + phosphate + H(+)
Participants:
- Na(+) [sodium(1+)] (inside): CHEBI:29101; formula Na, charge 1; SMILES [Na+]
- ATP [ATP(4−)]: CHEBI:30616; formula C10H12N5O13P3, charge -4; SMILES Nc1ncnc2c1ncn2[C@@H]1O[C@H](COP(=O)([O-])OP(=O)([O-])OP(=O)([O-])[O-])[C@@H](O)[C@H]1O
- H2O [water]: CHEBI:15377; formula H2O, charge 0; SMILES O
- Na(+) [sodium(1+)] (outside): CHEBI:29101; formula Na, charge 1; SMILES [Na+]
- ADP [ADP(3−)]: CHEBI:456216; formula C10H12N5O10P2, charge -3; SMILES Nc1ncnc2c1ncn2[C@@H]1O[C@H](COP(=O)([O-])OP(=O)([O-])[O-])[C@@H](O)[C@H]1O
- phosphate [hydrogenphosphate]: CHEBI:43474; formula HO4P, charge -2; SMILES O=P([O-])([O-])O
- H(+) [hydron]: CHEBI:15378; formula H, charge 1; SMILES [H+]
Reaction SMILES (left to right): [Na+].NC1=NC=NC2=C1N=CN2[C@@H]1O[C@H](COP(=O)([O-])OP(=O)([O-])OP(=O)([O-])[O-])[C@@H](O)[C@H]1O.[H]O[H]>>[Na+].NC1=NC=NC2=C1N=CN2[C@@H]1O[C@H](COP(=O)([O-])OP(=O)([O-])[O-])[C@@H](O)[C@H]1O.O=P([O-])([O-])O.[H+]
Status: approved, transport across a membrane, chemically balanced.

Enzymes curated in Swiss-Prot (12 proteins, 8 organisms):
- Bacillus subtilis (strain 168): natA (P46903; experimental; PMID:9106203); natB (P46904; experimental; PMID:9106203)
- Plasmodium falciparum (isolate 3D7): ATP4 (A0A143ZZK9; physiological direction left-to-right; experimental; PMID:23414762, PMID:29986883, PMID:31311978, PMID:36180431)
- Toxoplasma gondii (strain ATCC 50861 / VEG): ATP4 (B9QMJ0; physiological direction left-to-right; experimental; PMID:36180431)
- Marchantia polymorpha (Common liverwort) (Marchantia aquatica): ENA1 (C1L360; physiological direction left-to-right; curator inference; PMID:19757095)
- Physcomitrium patens (Spreading-leaved earth moss) (Physcomitrella patens): ENA1 (Q7XB51; physiological direction left-to-right; curator inference; PMID:14617094, PMID:19757095, PMID:21081109)
- Saccharomyces cerevisiae (strain ATCC 204508 / S288c) (Baker's yeast): ENA1 (P13587; physiological direction left-to-right; curator inference; PMID:9315618); ENA2 (Q01896; physiological direction left-to-right; curator inference; PMID:7664728); ENA5 (Q12691; physiological direction left-to-right; by similarity)
- Schizosaccharomyces pombe (strain 972 / ATCC 24843) (Fission yeast): cta3 (P22189; physiological direction left-to-right; by similarity)
- Schwanniomyces occidentalis (Yeast) (Debaryomyces occidentalis): ENA1 (O13397; physiological direction left-to-right; curator inference; PMID:9430707); ENA2 (O13398; physiological direction left-to-right; by similarity)

Literature: PMID:9224683, PMID:9106203, PMID:9315618, PMID:17322186, PMID:7664728

Enzyme classification: EC 7.2.2.3, P-type Na(+) transporter; EC 7.2.2.4, ABC-type Na(+) transporter
Cross-references: MetaCyc RXN-17739
Rhea entry RHEA:14633.
